glycine betaine biosynthesis V (from glycine)

Source: MetaCyc pathway diagram

Identifier: PWY-6004

Processes:
1. gly + SAM => SAH + sarcosine + H+
   catalysed by: glycine/sarcosine/N,N-dimethylglycine methyltransferase; glycine-sarcosine methyltransferase; GSMT (inhibited by p-chloromercuribenzoate, SAH); sarcosine-dimethylglycine methyltransferase [multifunctional] (inhibited by SAH, chloride, N,N-dimethylglycine, acetate)
2. SAM + sarcosine => N,N-dimethylglycine + H+ + SAH
   catalysed by: sarcosine-dimethylglycine methyltransferase [multifunctional] (inhibited by N,N-dimethylglycine, SAH, acetate); GSMT (inhibited by p-chloromercuribenzoate, SAH); sarcosine-dimethylglycine methyltransferase [multifunctional]; glycine/sarcosine/N,N-dimethylglycine methyltransferase
3. N,N-dimethylglycine + SAM => SAH + H+ + glycine betaine
   catalysed by: dimethylglycine-betaine methyltransferase (inhibited by potassium chloride, SAH, n-butylate); glycine/sarcosine/N,N-dimethylglycine methyltransferase; sarcosine-dimethylglycine methyltransferase [multifunctional]
